MNXR183704: NAD(+)--protein-arginine ADP-ribosyltransferase

Reaction: 2 H(+) + nicotinamide + N(omega)-(ADP-D-ribosyl)-L-arginine residue = Protein-L-Arginines + NAD(+)
Mass and charge balanced.
Compounds:
- H(+) (MNXM1; mnx:PROTON), H, charge 1, SMILES [H+]
- nicotinamide (MNXM216; chebi:17154), C6H6N2O, charge 0, SMILES NC(=O)C1=CC=CN=C1
- N(omega)-(ADP-D-ribosyl)-L-arginine residue (MNXM726744; chebi:142554), C21H32N9O14P2*2, charge -1, SMILES [*]N[C@@H](CCCNC(=[NH2+])NC1O[C@H](COP(=O)([O-])OP(=O)([O-])OC[C@H]2O[C@@H](N3C=NC4=C3N=CN=C4N)[C@H](O)[C@@H]2O)[C@@H](O)[C@H]1O)C([*])=O
- Protein-L-Arginines (MNXM680854; seedM:cpd27935), C6H14N4O*2, charge 2, SMILES [*][NH2+][C@@H](CCCNC(N)=[NH2+])C([*])=O
- NAD(+) (MNXM8; chebi:57540), C21H26N7O14P2, charge -1, SMILES NC(=O)C1=CC=C[N+]([C@@H]2O[C@H](COP(=O)([O-])OP(=O)([O-])OC[C@H]3O[C@@H](N4C=NC5=C4N=CN=C5N)[C@H](O)[C@@H]3O)[C@@H](O)[C@H]2O)=C1
EC numbers: 2.4.2.31 (NAD(+)--protein-arginine ADP-ribosyltransferase)

The same reaction in each source database:
- ModelSEED rxn40846: NAD + Protein-L-Arginines = H+ + Nicotinamide + CPD-557
